MNXR159162: Metabolism (Formation/Degradation) of LeuAspLys

Reaction: L-leucine + L-lysine + L-aspartate = Leucyl-Aspartyl-Lysine + 2 H2O
Mass and charge balanced.

The same reaction in each source database:
- BiGG LEUASPLYSr (Metabolism (Formation/Degradation) of LeuAspLys): L-Aspartate + L-Leucine + L-Lysine = 2 H2O H2O + Leucyl-Aspartyl-Lysine
- VMH LEUASPLYSr: 2 Water + Leucyl-Aspartyl-Lysine => L-aspartate + L-lysine + L-leucine
